Hyperglycemia-induced metabolic derangement in endothelial cells
Vascular endothelial dysfunction, a major mediator in diabetic cardiomyopathy. Maura Knapp, et al. Acta Pharmacol Sin. 2019 Jan;40(1):1-8. PMC6318313, F2

Hyperglycemia-induced metabolic derangement in endothelial cells. During diabetes, entry of glucose-6-phosphate into the pentose phosphate pathway is inhibited. This causes a reduction in the production of NADPH and a buildup of H2O2, which both contribute to oxidative stress in diabetic endothelial cells
